Possible Homo sapiens genes, matched automatically to the figure's text: AMFR, CCL23, CD3E, TNFRSF14, CD6, CD247, CD3G, ALCAM, MUC15, EPS8L2, CD3D, CCR7, BTLA, FCGR2B
Possible Mus musculus genes, matched automatically to the figure's text: Amfr, Cd3e, Tnfrsf14, Cd6, Cd247, Cd3g, Alcam, Muc15, Eps8l2, Cd3d, Ccr7, Btla, Fcgr2b

Caption: Functional network analysis of the six differentially expressed genes post-RT in LPCa patients. (A) Gene interaction network built on the 6-GS using the GeneMANIA database. The different color of the lines connecting the relevant genes depicts the type of interaction, including (1) regulation of leukocyte cell-cell adhesion and regulation of T-cell activation; (2) leukocyte cell-cell adhesion; (3) positive regulation of cell-cell adhesion and positive regulation of leukocyte cell-cell adhesion; (4) positive regulation of cell, leukocyte, lymphocyte and T-cell activation; (5) lymphocyte co-stimulation; (6) antigen receptor-mediated signaling pathway; and (7) receptor complex function. (B) Internal interactions between the 6-GS expression products. The corresponding proteins were mapped in the protein-protein interaction (PPI) network using the STRING database. Nodes and edges represent proteins and their interactions, respectively. Filled, colored nodes represent query proteins and first shell of interactors with known or predicted 3D structures. Turquoise and pink edges show known interactions extracted from curated databases or those experimentally determined, respectively. Yellow edges represent text-mining interactions, black edges indicate that the respective proteins are co-expressed.
Paper: Radiotherapy-Related Gene Signature in Prostate Cancer. Sotirios P. Fortis, et al. Cancers (Basel). 2022 Oct;14(20):5032. PMC9599894, F5
Pathway figure: Radiotherapy-Related Gene Signature in Prostate Cancer
